Organism: Yersinia pestis (strain Pestoides F)

Sub-pathway: D-ribose 5-phosphate from beta-D-ribopyranose
Step 1 of 2: D-ribose pyranase, gene rbsD (YPDSF_3898), UniProt A4TSH7, EC 5.4.99.62
  beta-D-ribopyranose = beta-D-ribofuranose [RHEA:25432]
  Location: Cytoplasm
  Function: Catalyzes the interconversion of beta-pyran and beta-furan forms of D-ribose.
  Evidence for the pathway: by sequence model

Pathway: D-ribose degradation (carbohydrate metabolism) in Yersinia pestis (strain Pestoides F).
